phosphatidylinositol mannoside di-mannose (tuberculosis) (cpd15921) in ModelSEED biochemistry

formula C56H104O23P, charge -1, mass 1175.0

BiGG PIM2

Formed in:
- GDP-mannose + phosphatidylinositol mannoside (tuberculosis) <=> GDP + H+ + phosphatidylinositol mannoside di-mannose (tuberculosis) (rxn10743)
Consumed in:
- GDP-mannose + phosphatidylinositol mannoside di-mannose (tuberculosis) <=> GDP + H+ + phosphatidylinositol mannoside tri-mannose (tuberculosis) (rxn10701)
- Palmitoyl-CoA + phosphatidylinositol mannoside di-mannose (tuberculosis) <=> CoA + acyl phosphatidylinositol mannoside di-mannose (tuberculosis) (rxn10732)